Reaction: L-homocysteine [side 1] + H(+) [side 1] + ADP [side 1] + phosphate [side 1] = L-homocysteine [side 2] + ATP [side 1] + H2O [side 1]
Mass and charge balanced. Transport between compartments.
Compounds:
- L-homocysteine (MNXM123; chebi:58199), C4H9NO2S, charge 0, SMILES [NH3+][C@@H](CCS)C(=O)[O-]
- H(+) (MNXM1; mnx:PROTON), H, charge 1, SMILES [H+]
- ADP (MNXM40333; chebi:456216), C10H12N5O10P2, charge -3, SMILES NC1=NC=NC2=C1N=CN2[C@@H]1O[C@H](COP(=O)([O-])OP(=O)([O-])[O-])[C@@H](O)[C@H]1O
- phosphate (MNXM9; chebi:43474), HO4P, charge -2, SMILES [H]OP(=O)([O-])[O-]
- ATP (MNXM3; chebi:30616), C10H12N5O13P3, charge -4, SMILES NC1=NC=NC2=C1N=CN2[C@@H]1O[C@H](COP(=O)([O-])OP(=O)([O-])OP(=O)([O-])[O-])[C@@H](O)[C@H]1O
- H2O (WATER; mnx:WATER), H2O, charge 0, SMILES [H]O[H]

The same reaction in each source database:
- BiGG: ADP C10H12N5O10P2 [cytosol] + H+ [cytosol] + L-Homocysteine [cytosol] + Phosphate [cytosol] = ATP C10H12N5O13P3 [cytosol] + H2O H2O [cytosol] + L-Homocysteine [periplasm]

Names: L hcys L transport via ABC system periplasm

Source identifiers: BiGG HCYStabcpp
MetaNetX MNXR158101
